Curated model of A. baumannii ATCC 19606 (BioModels MODEL2406250008): Fructose and mannose metabolism
Organism: Acinetobacter baumannii ATCC 19606 = CIP 70.34 = JCM 6841
9 reactions and 17 genes.

reaction | equation | compartment | EC | gene rule | PMID
R01818: D-mannose 6-phosphate 1,6-phosphomutase | D-Mannose 6-phosphate <-> D-Mannose 1-phosphate | cytoplasm | 5.4.2.8 | PROKKA_00114 or PROKKA_01038 | -
R00885: GTP:alpha-D-mannose-1-phosphate guanylyltransferase | GTP + D-Mannose 1-phosphate -> Diphosphate + GDP-mannose | cytoplasm | 2.7.7.13 | - | -
R01819: D-mannose-6-phosphate aldose-ketose-isomerase | D-Mannose 6-phosphate <-> beta-D-Fructose 6-phosphate | cytoplasm | 5.3.1.8 | - | -
R02071: ATP:D-fructose-1-phosphate 6-phosphotransferase | D-Fructose 1-phosphate + ATP -> beta-D-Fructose 1,6-bisphosphate + ADP | cytoplasm | 2.7.1.56 | PROKKA_02682 | -
R01070: beta-D-fructose-1,6-bisphosphate D-glyceraldehyde-3-phosphate-lyase (glycerone-phosphate-forming) | beta-D-Fructose 1,6-bisphosphate <-> D-Glyceraldehyde 3-phosphate + Glycerone phosphate | cytoplasm | 4.1.2.13 | PROKKA_03112 | -
R02262: L-Fuculose-1-phosphate lactaldehyde-lyase | L-Fuculose 1-phosphate <-> Glycerone phosphate + (S)-Lactaldehyde | cytoplasm | 4.1.2.17 | PROKKA_00907 | -
R04780: beta-D-Fructose 1,6-bisphosphate 1-phosphohydrolase | beta-D-Fructose 1,6-bisphosphate + H2O -> beta-D-Fructose 6-phosphate + Orthophosphate | cytoplasm | 3.1.3.11 | PROKKA_02007 | -
R02568: D-fructose 1-phosphate D-glyceraldehyde-3-phosphate-lyase | D-Fructose 1-phosphate -> Glycerone phosphate + D-Glyceraldehyde | cytoplasm | 4.1.2.13 | PROKKA_03112 | -
R03234: alcohol dehydrogenase | Sorbitol 6-phosphate + NADP+ <-> Sorbose 1-phosphate + NADPH | cytoplasm | 1.1.1.- | PROKKA_00569 or PROKKA_03348 or PROKKA_03358 or PROKKA_02444 or PROKKA_01272 or PROKKA_01333 or PROKKA_01635 or PROKKA_03434 or PROKKA_03353 or PROKKA_00211 or PROKKA_00733 | -

Genes: PROKKA_03112, PROKKA_00114, PROKKA_01038, PROKKA_02682, PROKKA_02007, PROKKA_00907, PROKKA_00569, PROKKA_03348, PROKKA_03358, PROKKA_02444, PROKKA_01272, PROKKA_01333, PROKKA_01635, PROKKA_03434, PROKKA_03353, PROKKA_00211, PROKKA_00733